# Methylergonovine maleate (USP)
KEGG drug D00680
Also called: Methylergometrine maleate (JP19); Methergine (TN)

## Properties
Formula: C20H25N3O2. C4H4O4
Exact mass: 455.2056
Mol weight: 455.50

## Efficacy
Hemostatic, Oxytocic

## Targets
ADRA1
ADRA2

## Pathways of the targets
Calcium signaling pathway (hsa04020)
cGMP-PKG signaling pathway (hsa04022)
Neuroactive ligand-receptor interaction (hsa04080)
Vascular smooth muscle contraction (hsa04270)

## Metabolism
Enzyme: CYP3A4

## Class
Neuropsychiatric agent
DG01964  Ergot alkaloid
Metabolizing enzyme substrate
DG01633  CYP3A/CYP3A4 substrate
DG02913  CYP3A4 substrate

## Classification
Anatomical Therapeutic Chemical (ATC) classification > G GENITO URINARY SYSTEM AND SEX HORMONES > G02 OTHER GYNECOLOGICALS > G02A UTEROTONICS > G02AB Ergot alkaloids > G02AB01 Methylergometrine
Therapeutic category of drugs in Japan > 2  Agents affecting individual organs > 25  Urogenital and anal organ agents > 253  Oxytocics > 2531  Ergots
Drug groups > Neuropsychiatric agent > DG01964  Ergot alkaloid > DG00445  Methylergometrine
Drug groups > Metabolizing enzyme substrate > DG01633  CYP3A/CYP3A4 substrate > DG02913  CYP3A4 substrate > DG00445  Methylergometrine
Target-based classification of drugs > G Protein-coupled receptors > Rhodopsin family > Adrenaline > ADRA1
Target-based classification of drugs > G Protein-coupled receptors > Rhodopsin family > Adrenaline > ADRA2
Drugs listed in the Japanese Pharmacopoeia > Chemicals
Drug metabolizing enzymes and transporters [br08309.html] > Drug metabolizing enzymes

## Comment
Ergot alkaloid
Therapeutic category: 2531
ATC code: G02AB01
Chemical structure group: DG00445
Product (DG00445): D00680<JP/US>

## Cross-references
CAS: 57432-61-8
PubChem: 7847746
ChEBI: 6874
LigandBox: D00680
J-GLOBAL: J350.079I
